An enzyme class
Reactions measured:
- 2 S-Adenosyl-L-methionine + Desmosterol <-> 2 S-Adenosyl-L-homocysteine + Phytosterol
- S-Adenosyl-L-methionine + Zymosterol <-> S-Adenosyl-L-homocysteine + 24-Methylene-5alpha-cholest-8-en-3beta-ol
- S-Adenosyl-L-methionine + 24-Methylene lophenol <-> S-Adenosyl-L-homocysteine + 24-Ethylidene lophenol
- S-Adenosyl-L-methionine + Cycloartenol <-> S-Adenosyl-L-homocysteine + 24-Methylenecycloartanol
- S-Adenosyl-L-methionine + Lanosterol <-> S-Adenosyl-L-homocysteine + 24(28)-Methylenelanosterol
- S-Adenosyl-L-methionine + Parkeol <-> Unknown + S-Adenosyl-L-homocysteine
- S-Adenosyl-L-methionine + 31-Norcycloartenol <-> Unknown + S-Adenosyl-L-homocysteine
- S-Adenosyl-L-methionine + 24-Dehydropollinstanol <-> Unknown + S-Adenosyl-L-homocysteine
- S-Adenosyl-L-methionine + Lanosterol <-> S-Adenosyl-L-homocysteine + 24-Methylene-24,25-dihydrolanosterol

EC 2.1.1.41, sterol 24-C-methyltransferase (SABIO-RK enzyme)
Other names: S-adenosyl-L-methionine:zymosterol 24-C-methyltransferase; Delta24-methyltransferase; Delta24-sterol methyltransferase; zymosterol-24-methyltransferase; S-adenosyl-4-methionine:sterol Delta24-methyltransferase; SMT1; 24-sterol C-methyltransferase; S-adenosyl-L-methionine:Delta24(23)-sterol methyltransferase; phytosterol methyltransferase
Class: Transferases > Transferring one-carbon groups > Methyltransferases